MROH1 (Homo sapiens): relations recorded in Comparative Toxicogenomics Database
This database curates links between chemicals and genes. Its gene-to-gene pairs are inferred by rule, often only because both genes are linked to the same chemical, so the cited papers may not show a direct effect.

MROH1 has its expression controlled by INS [PMID 28628672]; NOG [PMID 27188386].
MROH1 is affected by 2,2',4,4'-Tetrabromodiphenyl ether [PMID 31675489]; 2,4,6-tribromophenol [PMID 31675489]; 2,4-dibromophenyl 2,4,6-tribromophenyl ether [PMID 31675489]; 2-palmitoylglycerol [PMID 37199045]; 3,3',5,5'-tetrabromobisphenol A [PMID 31675489]; 3-isobutyl-1-methyl-7H-xanthine [PMID 28628672]; Aflatoxin B2 alpha [PMID 30157460]; N(alpha)-methyl-L-tryptophan [PMID 31054353]; acrolein [PMID 32699268, 32845096]; acrylamide [PMID 32763439]; aflatoxin B1 [PMID 27153756]; alpha-pinene [PMID 32699268]; aristolochic acid A [PMID 33212167]; benzo[a]pyrene [PMID 30157460]; bisphenol A [PMID 31601247]; bisphenol F [PMID 28628672]; cyclosporin A [PMID 25562108, 27989131]; decabromodiphenyl ether [PMID 31675489]; dexamethasone [PMID 28628672]; dorsomorphin [PMID 27188386]; fulvestrant [PMID 31601247]; indometacin [PMID 28628672]; ivermectin [PMID 32959892]; lead(0) [PMID 28903495]; methyl methanesulfonate [PMID 23649840].
MROH1 is affected by methylmercury chloride [PMID 28001369]; nickel atom [PMID 25583101]; ozone [PMID 32699268, 32845096, 35430440]; phenylmercury acetate [PMID 27188386]; quercetin [PMID 21632981]; silicon dioxide [PMID 25895662]; sunitinib [PMID 31533062]; thimerosal [PMID 27188386]; valproic acid [PMID 23179753, 28001369]; volatile organic compound [PMID 32699268].